Pathway figure: DNA replication and damage checkpoint regulation
Paper: Cell Cycle Regulation of DNA Replication. R. A. Sclafani, et al. Annu Rev Genet. ;41:237-280. PMC2292467, F6
Possible Homo sapiens genes, matched automatically to the figure's text: PCNA, MRC1, CDC45, MT-RNR1, RNR1

Caption: DNA replication and damage checkpoint regulation. Replication stress or blockage or DNA damage induces activation of a signal transduction pathway of many different proteins. The proteins are in different classes indicated as sensors, mediators, transducers, and effector targets. For example, if DNA replication is blocked, ssDNA coated by RPA sends a signal to activate Mec1 protein kinase. Mec1 binds to Mrc1, which amplifies the signal by binding to and activating Chk2 (Rad53) protein kinase. Chk2, in turn, inhibits Cdc45 helicase activation and loading of the replisome.
